Causal activity model. Organism: Saccharomyces cerevisiae S288C.

1. glycine transmembrane transporter activity, enabled by HEM25 [direct assay, mutant phenotype: PMID 27476175]
   occurs in: mitochondrion [PMID 27476175]
   part of: glycine import into mitochondrion [PMID 27476175]

2. glycine import into mitochondrion
   is causally upstream of heme biosynthetic process [mutant phenotype: PMID 27476175]

Gene products: HEM25

Model: PMID:27476175_stacia